A compound

## Properties
* Formula: C13H12O2
* Exact mass: 200.0837
* Mol weight: 200.23

The compound described above: 4-(Benzyloxyl)phenol
KEGG compound C14244
Also called: Monobenzone; 4-(Phenylmethoxy)phenol

## Comment
* Same as: D05072

## Cross-references
* CAS: 103-16-2
* PubChem: 7847054
* NIKKAJI: J5.012A
